Pathway figure: Schema of pathways producing and utilizing endoplasmic reticulum (ER)-derived H2O2
Paper: Cellular Senescence and Extracellular Vesicles in the Pathogenesis and Treatment of Obesity—A Narrative Review. Yicong Liang, et al. Int J Mol Sci. 2024 Jul;25(14). PMC11276987, F2
Candidate Homo sapiens genes, from OCR of the figure and alias matching: NOX4, PRDX4, GPX8

Caption: Schema of pathways producing and utilizing endoplasmic reticulum (ER)-derived H2O2. Reduced thiols (-SH) of cysteine residues in nascent proteins are oxidized by catalytically competent protein disulfide isomerase (PDI) to promote protein folding with native disulfide bonds (S-S). PDI can be re-oxidized by ERO1, with flavin adenine dinucleotide (FAD) embedded in its active site, which reduces molecular oxygen (O2) to hydrogen peroxide (H2O2). ER-resident antioxidants PRDX4, GPX7, and GPX8 oxidize their catalytic domain by utilizing H2O2 (-SOH = sulfenic acid) and mediate “the disulphide relay” to PDI. NOX4 produces H2O2 over superoxide on the ER membrane, unlike other NOX family proteins. Reproduced from Konno et al. (2021) [70]
